A biosynthetic gene cluster
Organism: Streptomyces sp. (NCBI taxon 1931)
Biosynthetic class: PKS
Locus: KX356541.1
Annotation: completeness unknown, quality questionable.

Genes, in cluster order
- sqnZ (ARO44648.1): major facilitator transporter. predicted role: transport
- sqnAA (ARO44675.1): hypothetical protein
- sqnA (ARO44659.1): oxidoreductase
- sqnB (ARO44650.1): transporter. predicted role: transport
- sqnC (ARO44679.1): NADPH-dependent FMN reductase
- sqnD (ARO44676.1): TetR family transcriptional regulator. predicted role: regulatory
- sqnE (ARO44670.1): hypothetical protein
- sqnF (ARO44651.1): monooxygenase. predicted role: biosynthetic, additional
- sqnBB (ARO44683.1): cyclase. predicted role: biosynthetic, additional
- sqnH (ARO44655.1): ketoacyl synthase alpha subunit. predicted role: biosynthetic; domain order PKS_KS(Iterative-KS)
- sqnI (ARO44656.1): ketoacyl synthase CLF. predicted role: biosynthetic; domain order PKS_KS(Iterative-KS)
- sqnJ (ARO44684.1): acyl carrier protein. predicted role: biosynthetic, additional; domain order ACP
- sqnK (ARO44671.1): ketoreductase. predicted role: biosynthetic, additional; domain order PKS_KR
- sqnL (ARO44668.1): cyclase. predicted role: biosynthetic, additional; domain order Polyketide_cyc2 - Polyketide_cyc2
- sqnM (ARO44645.1): monooxygenase. predicted role: biosynthetic, additional; domain order PKS_KR
- sqnN (ARO44657.1): transporter. predicted role: transport
- sqnG1 (ARO44654.1): glycosyltransferase. predicted role: biosynthetic; domains MGT
- sqnG2 (ARO44658.1): glycosyltransferase. predicted role: biosynthetic; domains MGT
- sqnS1 (ARO44680.1): NDP-hexose, 3,5-epimerase. predicted role: biosynthetic, additional; domains dTDP_sugar_isom
- sqnG3 (ARO44660.1): glycosyltransferase. predicted role: biosynthetic; domains MGT
- sqnS2 (ARO44662.1): glucose-1-phosphate thymidylyltransferase. predicted role: biosynthetic, additional; domains NTP_transf_3
- sqnS3 (ARO44664.1): NDP-glucose 4,6-dehydratase. predicted role: biosynthetic, additional; domain order NAD_binding_4
- sqnS4 (ARO44667.1): NDP-hexose 4-ketoreductase. predicted role: biosynthetic, additional; domains RmlD_sub_bind
- sqnS5 (ARO44653.1): NDP-hexose 3,4-dehydratase. predicted role: biosynthetic, additional; domains DegT_DnrJ_EryC1
- sqnS6 (ARO44673.1): NDP-hexose 4-ketoreductase. predicted role: biosynthetic, additional; domains RmlD_sub_bind
- sqnO (ARO44665.1): hypothetical protein
- sqnS7 (ARO44652.1): NDP-hexose 2,3-dehydratase
- sqnS8 (ARO44666.1): NDP-hexose 3-ketoreductase. predicted role: biosynthetic, additional
- sqnCC (ARO44674.1): 4'-phosphopantetheinyl transferase. predicted role: biosynthetic, additional; domain order ACPS
- sqnP (ARO44649.1): decarboxylase. predicted role: biosynthetic, additional
- sqnDD (ARO44678.1): hypothetical protein
- sqnQ (ARO44647.1): FAD/FMN-containing dehydrogenase. predicted role: biosynthetic, additional
- sqnEE (ARO44681.1): hypothetical protein
- sqnR (ARO44672.1): positive regulation regulator. predicted role: regulatory
- sqnT (ARO44646.1): 2-oxoacid:ferredoxin oxidoreductase, alpha subunit
- sqnU (ARO44661.1): 2-oxoacid:ferredoxin oxidoreductase, beta subunit. predicted role: biosynthetic, additional; domains TPP_enzyme_C
- sqnV (ARO44682.1): transcriptional regulator. predicted role: regulatory
- sqnW (ARO44669.1): NAD(P)-dependent oxidoreductase. predicted role: other
- sqnX (ARO44663.1): transporter. predicted role: transport
- sqnY (ARO44677.1): hypothetical protein

References: PMID 28892347

This cluster makes saquayamycin A (MIBiG BGC0001769).

Compounds
- saquayamycin A: C43H48O16, 820.2942 Da; SMILES C[C@@H]1O[C@H](CC[C@@H]1O[C@@H]1O[C@@H](C)C(=O)C=C1)O[C@@]1(C)CC(=O)[C@]2(O)C3=C(C=C[C@]2(O)C1)C(=O)C1=C(O)C(=CC=C1C3=O)[C@H]1C[C@@H](O)[C@H](O[C@@H]2O[C@@H](C)C(=O)C=C2)[C@@H](C)O1; bioactivity: antibacterial, cytotoxic; database ids npatlas:NPA010796